Curated chemical-gene interactions, Comparative Toxicogenomics Database
Organism: Mus musculus

The compound results in increased expression of mRNA:
- Cyp1a1 (PMID 21216307)

The compound results in decreased activity of protein:
- Myh9 (PMID 21216307)

Interactions in context:
- [the compound results in decreased activity of MYH9 protein] promotes the reaction [Tetrachlorodibenzodioxin results in increased expression of CYP1A1 mRNA] (PMID 21216307)

Compound: blebbistatin (MeSH C472645)
